Ortholog: GlcNAc transferase
KEGG ortholog K23160
Symbol: wabB, rfbU

[Pathways]
* Lipopolysaccharide biosynthesis (map00540)

[Functional classification]
* KEGG Orthology (KO) > Brite Hierarchies > Protein families: metabolism > Lipopolysaccharide biosynthesis proteins
* Lipopolysaccharide biosynthesis proteins > Core region

[Cross-references]
* COG: COG0438
* CAZy: GT4

[References]
* Kaniuk NA et al. Chromosomal and plasmid-encoded enzymes are required for assembly of the R3-type core oligosaccharide in the lipopolysaccharide of Escherichia coli O157:H7. J Biol Chem 279:31237-50 (2004) PMID:15155763
